Reaction: PMF (MNXM01) [side 1] + 4-aminobutanoate (MNXM192) [side 1] = PMF (MNXM01) [side 2] + 4-aminobutanoate (MNXM192) [side 2]
Mass and charge balanced. Transport between compartments.
Compounds:
- PMF (MNXM01; mnx:PMF), H, charge 1, SMILES [H+]
- 4-aminobutanoate (MNXM192; chebi:59888), C4H9NO2, charge 0, SMILES [NH3+]CCCC(=O)[O-]

The same reaction in each source database:
- BiGG: 4-Aminobutanoate [chloroplast] + H+ [chloroplast] = 4-Aminobutanoate [cytosol] + H+ [cytosol]
- BiGG: 4-Aminobutanoate [mitochondrion] + H+ [mitochondrion] = 4-Aminobutanoate [cytosol] + H+ [cytosol]
- BiGG: 4-Aminobutanoate [cytosol] + H+ [cytosol] = 4-Aminobutanoate [periplasm] + H+ [periplasm]
- BiGG: 4-Aminobutanoate [cytosol] + H+ [cytosol] = 4-Aminobutanoate [extracellular] + H+ [extracellular]
- BiGG: 4-Aminobutanoate [cytosol] + H+ [cytosol] = 4-Aminobutanoate [lysosome] + H+ [lysosome]
- MetaCyc: H+ [outside] + 4-aminobutanoate [outside] <=> H+ [inside] + 4-aminobutanoate [inside]
- Rhea: 4-aminobutanoate(in) + H(+)(in) = 4-aminobutanoate(out) + H(+)(out)
- ModelSEED: H+ [outside] + GABA [outside] = H+ [inside] + GABA [inside]
- ModelSEED: H+ [inside] + GABA [inside] = H+ [outside] + GABA [outside]
- VMH: h [extracellular] + 4-Aminobutanoate [extracellular] => h [cytosol] + 4-Aminobutanoate [cytosol]
- VMH: h [periplasm] + 4-Aminobutanoate [periplasm] => h [cytosol] + 4-Aminobutanoate [cytosol]
- VMH: h [lysosome] + 4-Aminobutanoate [lysosome] => h [cytosol] + 4-Aminobutanoate [cytosol]

Names: Gamma-aminobutyric acid permease, chloroplast; Gamma-aminobutyric acid permease, mitochondrial; 4-aminobutyrate transport in via proton symport (periplasm); 4 aminobutyrate reversible transport in via proton symport; 4-aminobutyrate reversible transport in via proton symport (lysosome); 4-aminobutanoate:proton symport; Proline-specific permease; 4-aminobutyrate transport in via proton symport; Gamma-aminobutyric acid permease; PUT4_4; TRANS-RXN-57.cp; R_4ABUTthi; R_4ABUTtmi

Source identifiers: BiGG 4ABUTthi, BiGG 4ABUTtmi, BiGG ABUTt2pp, BiGG ABUTt2r, BiGG ABUTt2rL, MetaCyc TRANS-RXN-57, Rhea 28915, ModelSEED rxn05564, ModelSEED rxn08027, ModelSEED rxn34350, ModelSEED rxn34477, VMH ABUTt2, VMH ABUTt2pp, VMH ABUTt2r, VMH ABUTt2rL, VMH ABUTt2rpp
MetaNetX MNXR94994
